Organism: Streptomyces avermitilis (strain ATCC 31267 / DSM 46492 / JCM 5070 / NBRC 14893 / NCIMB 12804 / NRRL 8165 / MA-4680)

Member: Coproporphyrin III ferrochelatase, gene cpfC (SAV_2407), UniProt Q82KJ6, EC 4.99.1.9
  coproporphyrin III + Fe(2+) => Fe-coproporphyrin III + 2 H(+) [RHEA:49572]
  Location: Cytoplasm
  Function: Involved in coproporphyrin-dependent heme b biosynthesis. Catalyzes the insertion of ferrous iron into coproporphyrin III to form Fe-coproporphyrin III.
  Evidence for the pathway: by sequence model

Pathway: protoheme biosynthesis (porphyrin-containing compound metabolism) in Streptomyces avermitilis (strain ATCC 31267 / DSM 46492 / JCM 5070 / NBRC 14893 / NCIMB 12804 / NRRL 8165 / MA-4680).
